Target: bromodomain adjacent to zinc finger domain 2A
Class: protein
Family: Non-enzymatic BRD containing proteins
Genes: human BAZ2A; mouse Baz2a; rat Baz2a

Ligands:
- BAZ2-ICR (inhibitor, inhibition, selective; pKd 7.0; human; PMID 25719566)
- GSK2801 (inhibitor, inhibition, selective; pKd 6.6; human)